A mathematical model

Compartments: compartment (size 1)

Species
- S: initial 882846; fixed
- E: initial 0; fixed
- I: initial 300; fixed
- A: initial 0; fixed
- R: initial 0; fixed
- X: initial 600; fixed
- Y: initial 0; fixed
- Z: initial 0; fixed

Rules and equations
- N = S + E + I + A + R
- LAMBDA_v = (sigma_a * epsilon_j * A + sigma_i * epsilon_j * I) / N
- W = 1 + chi * phi * (s - 1)
- alpha_2 = 1 / 200
- eta = 1 / 12
- M = X + Y + Z
- LAMBDA_h = epsilon_j * Z / N * b
- f = 1 / 3
- Z_0 = phi * chi * r
- beta = (beta1 * beta2 * W / (1 - Z_0 * beta1))^f
- mu_v = -ln(beta)
- d(S)/dt = GAMMA - LAMBDA_h * S + alpha_3 * R - mu * S
- d(E)/dt = LAMBDA_h * S - eta * E - rho * E - mu * E
- d(I)/dt = eta * E - (alpha_1 + delta + mu) * I
- d(A)/dt = rho * E - (alpha_2 + mu) * A
- d(R)/dt = alpha_1 * I + alpha_2 * A - alpha_3 * R - mu * R
- d(X)/dt = Psi - LAMBDA_v * X - mu_v * X
- d(Y)/dt = LAMBDA_v * X - (beta + mu_v) * Y
- d(Z)/dt = beta * Y - mu_v * Z

Parameters
mu = 6.614e-05; sigma_a = 0.2; rho = 0.0071; delta = 0.0004; GAMMA = 0; sigma_i = 0.6792; b = 0.43568; epsilon_j = 91.6; alpha_1 = 0.021692; alpha_3 = 0.5882; Psi = 0.13; chi = 0
phi = 0.89; s = 0.03; r = 0.56; tau1 = 0.69; tau2 = 2.31; beta1 = 0.91; beta2 = 0.74

This is Mukhtar2018 - Modelling the effect of bednet coverage on malaria transmission in South Sudan. (BioModels MODEL1812040003).

Publication: PMID 29879166

Publication: Modelling the effect of bednet coverage on malaria transmission in South Sudan. | Mukhtar AYA, Clark AE, Clark AE, Clark AE | PloS one , 1/ 2018 , Volume 13 , Issue 6 , pages: e0198280 , PubMed ID: 29879166 | Department of Mathematics and Applied Mathematics, University of the Western Cape, Private Bag X17, Bellville 7535, South Africa. | A campaign for malaria control, using Long Lasting Insecticide Nets (LLINs) was launched in South Sudan in 2009. The success of such a campaign often depends upon adequate available resources and reliable surveillance data which help officials understand existing infections. An optimal allocation of resources for malaria control at a sub-national scale is therefore paramount to the success of efforts to reduce malaria prevalence. In this paper, we extend an existing SIR mathematical model to capture the effect of LLINs on malaria transmission. Available data on malaria is utilized to determine realistic parameter values of this model using a Bayesian approach via Markov Chain Monte Carlo (MCMC) methods. Then, we explore the parasite prevalence on a continued rollout of LLINs in three different settings in order to create a sub-national projection of malaria. Further, we calculate the model's basic reproductive number and study its sensitivity to LLINs' coverage and its efficacy. From the numerical simulation results, we notice a basic reproduction number, [Formula: see text], confirming a substantial increase of incidence cases if no form of intervention takes place in the community. This work indicates that an effective use of LLINs may reduce [Formula: see text] and hence malaria transmission. We hope that this study will provide a basis for recommending a scaling-up of the entry point of LLINs' distribution that targets households in areas at risk of malaria.